Left side:
- L-gamma-glutamyl-L-propargylglycine [L-γ-glutamyl-L-propargylglycine(1−)]: CHEBI:143286; formula C10H13N2O5, charge -1; SMILES C#CC[C@H](NC(=O)CC[C@H]([NH3+])C(=O)[O-])C(=O)[O-]
- 2-oxoglutarate [2-oxoglutarate(2−)]: CHEBI:16810; formula C5H4O5, charge -2; SMILES O=C([O-])CCC(=O)C(=O)[O-]
- O2 [dioxygen]: CHEBI:15379; formula O2, charge 0; SMILES O=O
Right side:
- L-gamma-glutamyl-(3R)-L-beta-ethynylserine [L-γ-glutamyl-(3R)-L-β-ethynylserine(1−)]: CHEBI:143287; formula C10H13N2O6, charge -1; SMILES C#C[C@@H](O)[C@H](NC(=O)CC[C@H]([NH3+])C(=O)[O-])C(=O)[O-]
- succinate [succinate(2−)]: CHEBI:30031; formula C4H4O4, charge -2; SMILES O=C([O-])CCC(=O)[O-]
- CO2 [carbon dioxide]: CHEBI:16526; formula CO2, charge 0; SMILES O=C=O
Reaction SMILES (left to right): C#CC[C@H](NC(=O)CC[C@H]([NH3+])C(=O)[O-])C(=O)[O-].O=C([O-])CCC(=O)C(=O)[O-].O=O>>C#C[C@@H](O)[C@H](NC(=O)CC[C@H]([NH3+])C(=O)[O-])C(=O)[O-].O=C([O-])CCC(=O)[O-].O=C=O
Status: approved, chemically balanced.

Enzymes curated in Swiss-Prot (1 proteins, 1 organisms):
- Streptantibioticus cattleyicolor (strain ATCC 35852 / DSM 46488 / JCM 4925 / NBRC 14057 / NRRL 8057) (Streptomyces cattleya): besE, L-gamma-glutamyl-L-propargylglycine hydroxylase (F8JJ27; physiological direction left-to-right; experimental; PMID:30867596)

Literature: PMID:30867596

These participants make up RHEA:59900: L-gamma-glutamyl-L-propargylglycine + 2-oxoglutarate + O2 = L-gamma-glutamyl-(3R)-L-beta-ethynylserine + succinate + CO2
Gene Ontology function: GO:0062148 L-gamma-glutamyl-L-propargylglycine hydroxylase activity
Cross-references: KEGG R12411
